Receptor: Ptprr
Organism: Mus musculus
Protein name: Receptor-type tyrosine-protein phosphatase R

Ligands in cell-cell communication lists:
Cdh2 (Cadherin-2): listed by NicheNet v1; predicted
Fgfr4 (Fibroblast growth factor receptor 4): listed by LIANA mouse consensus